IMD4 (SGD:S000004520)
Organism: Saccharomyces cerevisiae S288C
Type: Gene Ontology causal activity model

Annotated activities:
- IMD4 has IMP dehydrogenase activity [sequence similarity: PMID 11003640]
- IMD4 has mRNA binding [high throughput direct assay: PMID 23222640]
Other statements:
- IMD4 (located in cytoplasm) [direct assay: PMID 23222640]
- IMD4 (located in cytoplasm) [high throughput direct assay: PMID 14562095]